rb tumor suppressor/checkpoint signaling in response to dna damage
Signed pathway graph from BioCarta. Organism: Homo sapiens.
Genes (12): ATM, CDK2, CDK4, CDKN1A, CHEK1, E2F1, MYT1, RASGRF1, RB1, TP53, WEE1, YWHAH

- RASGRF1 activates or gives rise to (+) CDC2
- E2F1 is released or formed from RB/E2F-1
- DNA damage activates or gives rise to (+) ATM
- ATM activates or gives rise to (+) TP53; CHEK1
- TP53 activates transcription of (+) CDKN1A
- CDKN1A activates or gives rise to (+) CDC2; CDK2
- RB1 is released or formed from CDK2, CDK4, RB/E2F-1
- MYT1 activates or gives rise to (+) CDC2
- WEE1 activates or gives rise to (+) CDC2
- CDC25/14-3-3 is a complex of CHEK1, RASGRF1, YWHAH